IQGAP1 (Homo sapiens): relations recorded in PhosphoSitePlus

IQGAP1 has its phosphorylation controlled by MAP4K3 [PMID 31431460]; MET [PMID 16946300, 17360941, 18083107, 18180459, 19534553, 20007894 and 17 more]; PRKCA [PMID 15355962, 15695813, 18669648, 20068231, 20815410, 21349850 and 14 more]; PRKCE [PMID 15355962, 15695813, 18669648, 20068231, 20815410, 21349850 and 14 more]; SRC [PMID 16946300, 17360941, 18083107, 18180459, 19050761, 19534553 and 18 more].